# CAZyme families acting on beta-mannan

Family to substrate map curated by dbCAN from CAZy.

CBM23: Mannan-binding function demonstrated in one case.; acts on mannan
CBM27: Mannan-binding function demonstrated in two cases; acts on mannan
CBM29: Binding to mannan/glucomannan has been demonstrated.; acts on mannan,glucomannan
CE17: acetylmannan esterase (EC 3.1.1.-); acts on acetylmannan
GH1: beta-mannosidase (EC 3.2.1.25); acts on beta-mannoside
GH113: beta-mannanase (EC 3.2.1.78)
GH130: beta-mannoside phosphorylase (EC 2.4.1.-); acts on mannooligosaccharides
GH130: beta-1,3-mannan phosphorylase (EC 2.4.1.-)
GH130: beta-1,4-mannosylglucose phosphorylase (EC 2.4.1.281)
GH130: beta-1,4-mannooligosaccharide phosphorylase (EC 2.4.1.319)
GH130: beta-1,4-mannosyl-N-acetyl-glucosamine phosphorylase (EC 2.4.1.320)
GH130: beta--1,2-mannobiose phosphorylase (EC 2.4.1.339)
GH130: beta--1,2-oligomannan phosphorylase (EC 2.4.1.340)
GH130: beta-1,2-mannosidase (EC 3.2.1.197)
GH134: endo-beta-1,4-mannanase (EC 3.2.1.78)
GH148: beta-1,3-glucanase (EC 3.2.1.4); acts on glucomannan
GH164: beta-mannosidase (EC 3.2.1.25); acts on beta-mannoside
GH2: beta-mannosidase (EC 3.2.1.25); acts on beta-mannoside
GH26: exo-beta-1,4-mannobiohydrolase (EC 3.2.1.100); acts on beta-mannan (plant)
GH26: beta-mannanase (EC 3.2.1.78); acts on beta-mannan (plant)
GH45: glucomannan endo-b-1,4-glucosidase (EC 3.2.1.-); acts on mannans, galactomannans and glucomannan
GH5: glucomannan exo-b-1,3-mannosidase (EC 3.2.1.-)
GH5: glucomannan-specific endo-beta-1,4-glucanase (EC 3.2.1.-); acts on glucomannan
GH5: beta-mannosidase (EC 3.2.1.25); acts on N-glycan, beta-mannan
GH5: mannan endo-beta-1,4-mannosidase (EC 3.2.1.78); acts on mannans, galactomannans and glucomannan
GH113: reducing end mannan exo-b1,4-mannosidase (EC 3.2.1.-)
GH113: b-mannosidase (EC 3.2.1.25)
GH27: galactomannan exo-a-1,6-galactosidase (EC 3.2.1.-)
GH5: mannan exo-b-1,4-mannosidase (EC 3.2.1.-)